Reaction: L-tryptophan,[reduced NADPH---hemoprotein reductase]:oxygen oxidoreductase (N-hydroxylating)
KEGG reaction R08160

Equation:
L-Tryptophan + 2 [Reduced NADPH---hemoprotein reductase] + 2 Oxygen <=> Indole-3-acetaldehyde oxime + 2 [Oxidized NADPH---hemoprotein reductase] + CO2 + 3 H2O

Compounds:
* H2O (C00001, H2O)
* Oxygen (C00007, O2)
* CO2 (C00011, CO2)
* L-Tryptophan (C00078, C11H12N2O2)
* Indole-3-acetaldehyde oxime (C02937, C10H10N2O)
* [Reduced NADPH---hemoprotein reductase] (C03024)
* [Oxidized NADPH---hemoprotein reductase] (C03161)

Substrate-product pairs:
* L-Tryptophan / Indole-3-acetaldehyde oxime (RC02295)

Pathways:
* Tryptophan metabolism (map00380)
* Glucosinolate biosynthesis (map00966)
* Metabolic pathways (map01100)
* Biosynthesis of secondary metabolites (map01110)
* 2-Oxocarboxylic acid metabolism (map01210)

Modules:
* Glucosinolate biosynthesis, tryptophan => glucobrassicin (M00370)

Enzymes:
* tryptophan N-monooxygenase (EC 1.14.14.156)

Orthologs:
* tryptophan N-monooxygenase (CYP79B1_2, K11812): Arabidopsis CYP79B2
* tryptophan N-monooxygenase (CYP79B3, K11813): Arabidopsis CYP79B3

Comment:
* three-step reaction (see R09583+R09584+R09585)

Cross-references:
* RHEA: 33282
